Increase, Tissue/organ damage
Key event 1809, AOP-Wiki

Level of organisation: Organ

Part of:
- Dysregulated prolonged Toll Like Receptor 9 (TLR9) activation leading to Multi Organ Failure involving Acute Respiratory Distress Syndrome (ARDS) (AOP 377, as key event)